O,O-diethyl O-3,5,6-trichloro-2-pyridyl phosphate
Electrophorus electricus, Comparative Toxicogenomics Database, MeSH C009618

O,O-diethyl O-3,5,6-trichloro-2-pyridyl phosphate results in decreased activity of protein:
- ACHE (PMID 31872761)

Interactions in context:
- pralidoxime inhibits the reaction [O,O-diethyl O-3,5,6-trichloro-2-pyridyl phosphate results in decreased activity of ACHE protein] (PMID 31872761)
